Organism: Homo sapiens

Regulation collected from pathway and interaction resources:
1. EGLN2 (Prolyl hydroxylase EGLN2) activates [this gene product] [SIGNOR; PMID 31729379]
2. MYC (Myc proto-oncogene protein) activates [this gene product] [SPIKE; PMID 17093053]
3. MYC (Myc proto-oncogene protein) induces transcription of [this gene product] [Pavlidis2021; PMID 18628958]
4. Hydroxylation at Pro24 by EGLN2 [SIGNOR; PMID 31729379]

Intercellular roles and location: intracellular
SIGNOR pathways: Nucleotide Biosynthesis

Target: ADSL
Identifier: P30566
Protein name: Adenylosuccinate lyase